Hydrogen Peroxide
Trichinella pseudospiralis, Comparative Toxicogenomics Database, MeSH D006861

Hydrogen Peroxide results in increased expression of protein:
- HSP70 (PMID 12410594)
